4-amino-4-deoxy-beta-L-arabinose-lipid A biosynthesis in Proteus mirabilis (strain HI4320)

Class: Lipopolysaccharide metabolism

Member: Undecaprenyl phosphate-alpha-4-amino-4-deoxy-L-arabinose arabinosyl transferase 1, gene arnT1 (PMI0275), UniProt B4EUL1, EC 2.4.2.43
  4-amino-4-deoxy-alpha-L-arabinopyranosyl di-trans,octa-cis-undecaprenyl phosphate + lipid IVA = lipid IIA + di-trans,octa-cis-undecaprenyl phosphate.
  Location: Cell inner membrane; Multi-pass membrane protein
  Function: Catalyzes the transfer of the L-Ara4N moiety of the glycolipid undecaprenyl phosphate-alpha-L-Ara4N to lipid A. The modified arabinose is attached to lipid A and is required for resistance to polymyxin and cationic antimicrobial peptides.
  Evidence for the pathway: by sequence model
Member: Undecaprenyl phosphate-alpha-4-amino-4-deoxy-L-arabinose arabinosyl transferase 2, gene arnT2 (PMI1047), UniProt B4ETL9, EC 2.4.2.43
  4-amino-4-deoxy-alpha-L-arabinopyranosyl di-trans,octa-cis-undecaprenyl phosphate + lipid IVA = lipid IIA + di-trans,octa-cis-undecaprenyl phosphate.
  Location: Cell inner membrane; Multi-pass membrane protein
  Evidence for the pathway: by sequence model
